Relations of Homo sapiens QNG1 in Comparative Toxicogenomics Database, through Pathway Commons

QNG1 is affected by 2,2',4,4'-Tetrabromodiphenyl ether [PMID 31675489]; 3,3',5,5'-tetrabromobisphenol A [PMID 31675489]; Salinomycin [PMID 19682730]; all-trans-retinoic acid [PMID 21934132]; benzo[a]pyrene [PMID 27901495]; bisphenol A [PMID 25181051, 30903817, 31601247]; cadmium dichloride [PMID 26472689]; copper(II) sulfate [PMID 19549813]; cyclosporin A [PMID 25562108]; decabromodiphenyl ether [PMID 31675489]; dicrotophos [PMID 28302478]; entinostat [PMID 26272509]; formaldehyde [PMID 23649840]; fulvestrant [PMID 31601247]; ivermectin [PMID 32959892]; leflunomide [PMID 28988120]; methylmercury chloride [PMID 28001369]; naphthoquinone [PMID 23811387]; nickel atom [PMID 23195993]; perfluorohexanesulfonic acid [PMID 25812627]; perfluorooctane-1-sulfonic acid [PMID 25812627]; perfluorooctanoic acid [PMID 25812627]; temozolomide [PMID 31758290]; valproic acid [PMID 15901671, 25979313, 29154799].